Equation: 2 reduced [4Fe-4S]-[ferredoxin] + NADP(+) + H(+) = 2 oxidized [4Fe-4S]-[ferredoxin] + NADPH
Participants:
- 2 x reduced [4Fe-4S]-[ferredoxin]: GENERIC:18798; reactive part [4Fe-4S](1+) cluster (CHEBI:33723)
- NADP(+) [NADP(3−)]: CHEBI:58349; formula C21H25N7O17P3, charge -3; SMILES NC(=O)c1ccc[n+]([C@@H]2O[C@H](COP(=O)([O-])OP(=O)([O-])OC[C@H]3O[C@@H](n4cnc5c(N)ncnc54)[C@H](OP(=O)([O-])[O-])[C@@H]3O)[C@@H](O)[C@H]2O)c1
- H(+) [hydron]: CHEBI:15378; formula H, charge 1; SMILES [H+]
- 2 x oxidized [4Fe-4S]-[ferredoxin]: GENERIC:18797; reactive part [4Fe-4S](2+) cluster (CHEBI:33722)
- NADPH [NADPH(4−)]: CHEBI:57783; formula C21H26N7O17P3, charge -4; SMILES NC(=O)C1=CN([C@@H]2O[C@H](COP(=O)([O-])OP(=O)([O-])OC[C@H]3O[C@@H](n4cnc5c(N)ncnc54)[C@H](OP(=O)([O-])[O-])[C@@H]3O)[C@@H](O)[C@H]2O)C=CC1
Reaction SMILES (left to right): [SH]12[Fe]3[SH]4[Fe]1[SH]1[Fe]2[SH]3[Fe+]41.[SH]12[Fe]3[SH]4[Fe]1[SH]1[Fe]2[SH]3[Fe+]41.NC(=O)C1=CC=C[N+]([C@@H]2O[C@H](COP(=O)([O-])OP(=O)([O-])OC[C@H]3O[C@@H](N4C=NC5=C4N=CN=C5N)[C@H](OP(=O)([O-])[O-])[C@@H]3O)[C@@H](O)[C@H]2O)=C1.[H+]>>[SH]12[Fe]3[SH]4[Fe]1[SH]1[Fe+]2[SH]3[Fe+]41.[SH]12[Fe]3[SH]4[Fe]1[SH]1[Fe+]2[SH]3[Fe+]41.NC(=O)C1=CN([C@@H]2O[C@H](COP(=O)([O-])OP(=O)([O-])OC[C@H]3O[C@@H](N4C=NC5=C4N=CN=C5N)[C@H](OP(=O)([O-])[O-])[C@@H]3O)[C@@H](O)[C@H]2O)C=CC1
Status: approved, chemically balanced.

Enzymes curated in Swiss-Prot (2 proteins, 1 organisms):
- Sorangium cellulosum (strain So ce56) (Polyangium cellulosum (strain So ce56)): sce7188 (A9ES55; curator inference; PMID:19696019); sce5135 (A9FRJ0; curator inference; PMID:19696019)

Literature: PMID:19162251, PMID:15252706

Enzyme classification: EC 1.18.1.2, ferredoxin--NADP(+) reductase
Rhea entry RHEA:76995.
